UDP-N-acetylglucosamine 2-epimerase (hydrolyzing)
Rhea reaction RHEA:30683

Enzyme classification: EC 3.2.1.183, UDP-N-acetylglucosamine 2-epimerase (hydrolyzing)
Equation: UDP-N-acetyl-alpha-D-glucosamine + H2O = aldehydo-N-acetyl-D-mannosamine + UDP + H(+)
Left side:
- UDP-N-acetyl-alpha-D-glucosamine [UDP-N-acetyl-α-D-glucosamine(2−)]: CHEBI:57705; formula C17H25N3O17P2, charge -2; SMILES CC(=O)N[C@H]1[C@@H](OP(=O)([O-])OP(=O)([O-])OC[C@H]2O[C@@H](n3ccc(=O)[nH]c3=O)[C@H](O)[C@@H]2O)O[C@H](CO)[C@@H](O)[C@@H]1O
- H2O [water]: CHEBI:15377; formula H2O, charge 0; SMILES O
Right side:
- aldehydo-N-acetyl-D-mannosamine: CHEBI:17122; formula C8H15NO6, charge 0; SMILES CC(=O)N[C@H](C=O)[C@@H](O)[C@H](O)[C@H](O)CO
- UDP [UDP(3−)]: CHEBI:58223; formula C9H11N2O12P2, charge -3; SMILES O=c1ccn([C@@H]2O[C@H](COP(=O)([O-])OP(=O)([O-])[O-])[C@@H](O)[C@H]2O)c(=O)[nH]1
- H(+) [hydron]: CHEBI:15378; formula H, charge 1; SMILES [H+]
Reaction SMILES (left to right): CC(=O)N[C@H]1[C@@H](OP(=O)([O-])OP(=O)([O-])OC[C@H]2O[C@@H](N3C=CC(=O)NC3=O)[C@H](O)[C@@H]2O)O[C@H](CO)[C@@H](O)[C@@H]1O.[H]O[H]>>CC(=O)N[C@H](C=O)[C@@H](O)[C@H](O)[C@H](O)CO.O=C1C=CN([C@@H]2O[C@H](COP(=O)([O-])OP(=O)([O-])[O-])[C@@H](O)[C@H]2O)C(=O)N1.[H+]
Status: approved, chemically balanced.
Cross-references: Reactome R-HSA-4085021.4; MetaCyc RXN-9987; KEGG R00414

Enzymes curated in Swiss-Prot (6 proteins, 6 organisms):
- Campylobacter jejuni subsp. jejuni serotype O:6 (strain 81116 / NCTC 11828): HS6.10, UDP-N-acetylglucosamine 2-epimerase (P0DY05; physiological direction left-to-right; experimental; PMID:38382015)
- Cricetulus griseus (Chinese hamster) (Cricetulus barabensis griseus): GNE, Bifunctional UDP-N-acetylglucosamine 2-epimerase/N-acetylmannosamine kinase (Q7TQ49; physiological direction left-to-right; experimental; PMID:14561743)
- Homo sapiens (Human): GNE, Bifunctional UDP-N-acetylglucosamine 2-epimerase/N-acetylmannosamine kinase (Q9Y223; physiological direction left-to-right; experimental; PMID:11326336, PMID:14707127, PMID:16503651, PMID:26980148, PMID:2808337)
- Mus musculus (Mouse): Gne, Bifunctional UDP-N-acetylglucosamine 2-epimerase/N-acetylmannosamine kinase (Q91WG8; physiological direction left-to-right; experimental; PMID:10745088, PMID:11929971)
- Neisseria meningitidis serogroup B (strain ATCC BAA-335 / MC58): siaA, UDP-N-acetylglucosamine 2-epimerase (H2VFI5; experimental; PMID:15518580)
- Rattus norvegicus (Rat): Gne, Bifunctional UDP-N-acetylglucosamine 2-epimerase/N-acetylmannosamine kinase (O35826; physiological direction left-to-right; experimental; PMID:10334995, PMID:10497249, PMID:9305887, PMID:9305888)

Literature: PMID:15135418, PMID:15518580, PMID:12603133, PMID:9305887
